Fosinopril sodium (USP)
KEGG drug D00622
Also called: Monopril (TN)

## Properties
  Formula: C30H45NO7P. Na
  Exact mass: 585.2831
  Mol weight: 585.6443

## Efficacy
  Antihypertensive, Angiotensin-converting enzyme inhibitor

## Diseases
  Hypertension

## Targets
  ACE (CD143)

## Pathways of the targets
  Renin-angiotensin system (hsa04614)

## Interactions
  Drug interaction

## Class
  Cardiovascular agent
  DG01925  Renin-angiotensin system inhibitor
  DG01501  Angiotensin-converting enzyme inhibitor
  DG03231  Antihypertensive
  DG01501  Angiotensin-converting enzyme inhibitor

## Products
  FOSINOPRIL SODIUM (A-S Medication Solutions), FOSINOPRIL SODIUM (A-S Medication Solutions), FOSINOPRIL SODIUM (Aurobindo Pharma Limited), FOSINOPRIL SODIUM (Bryant Ranch Prepack), FOSINOPRIL SODIUM (Bryant Ranch Prepack), FOSINOPRIL SODIUM (Bryant Ranch Prepack), FOSINOPRIL SODIUM (Bryant Ranch Prepack), FOSINOPRIL SODIUM (Chartwell RX), FOSINOPRIL SODIUM (Cipla USA), FOSINOPRIL SODIUM (Exelan Pharmaceuticals), FOSINOPRIL SODIUM (Preferred Pharmaceuticals), FOSINOPRIL SODIUM (Solco Healthcare LLC)

## Classification
  Anatomical Therapeutic Chemical (ATC) classification > C CARDIOVASCULAR SYSTEM > C09 AGENTS ACTING ON THE RENIN-ANGIOTENSIN SYSTEM > C09A ACE INHIBITORS, PLAIN > C09AA ACE inhibitors, plain > C09AA09 Fosinopril
  USP drug classification > Cardiovascular Agents > Angiotensin-converting Enzyme (ACE) Inhibitors > Fosinopril
  Drug groups > Cardiovascular agent > DG01925  Renin-angiotensin system inhibitor > DG01501  Angiotensin-converting enzyme inhibitor > DG00341  Fosinopril
  Drug groups > Cardiovascular agent > DG03231  Antihypertensive > DG01501  Angiotensin-converting enzyme inhibitor > DG00341  Fosinopril
  Drug classes > Cardiovascular agent > DG01501  Angiotensin-converting enzyme inhibitor
  Drug classes > Cardiovascular agent > DG03231  Antihypertensive
  Target-based classification of drugs > Enzymes > Hydrolases (EC3) > Peptidyl-dipeptidases > ACE (CD143)

## Comment
  Active form of prodrug: Fosinoprilat
  ATC code: C09AA09
  Chemical structure group: DG00341
  Product (DG00341): D00622<US>
  Product (mixture): D10280<US>

## Cross-references
  CAS: 88889-14-9
  PubChem: 7847688
  ChEBI: 5164
  LigandBox: D00622
  NIKKAJI: J351.178B
